MNXR186409: Ste24 endopeptidase

Reaction: TRIPEPTIDES + PROTEIN-C-TERMINAL-S-ETC-CYSTEINE = Farnesylated-CAAX-proteins + H2O
Mass and charge balanced.
Compounds:
- TRIPEPTIDES (MNXM733320; seedM:cpd28237), C6H8N3O4*3, charge 0, SMILES [*][C@H]([NH3+])C(=O)N[C@@H]([*])C(=O)N[C@@H]([*])C(=O)[O-]
- PROTEIN-C-TERMINAL-S-ETC-CYSTEINE (MNXM741315; seedM:cpd27815), C20H32N2O3S*2, charge 0, SMILES [*][NH2+][C@@H]([*])C(=O)N[C@@H](CSC/C=C(\C)CC/C=C(\C)CCC=C(C)C)C(=O)[O-]
- Farnesylated-CAAX-proteins (MNXM744231; seedM:cpd36422), C26H38N5O6S*5, charge 0, SMILES [*][NH2+][C@@H]([*])C(=O)N[C@@H](CSC/C=C(\C)CC/C=C(\C)CCC=C(C)C)C(=O)N[C@@H]([*])C(=O)N[C@@H]([*])C(=O)N[C@@H]([*])C(=O)[O-]
- H2O (WATER; mnx:WATER), H2O, charge 0, SMILES [H]O[H]
EC numbers: 3.4.24.84 (Ste24 endopeptidase)

The same reaction in each source database:
- ModelSEED rxn45633: H2O + Farnesylated-CAAX-proteins = PROTEIN-C-TERMINAL-S-ETC-CYSTEINE + TRIPEPTIDES
